Equation: K(+)(out) + ATP + H2O + H(+)(in) = K(+)(in) + ADP + phosphate + 2 H(+)(out)
Left side:
- K(+) [potassium(1+)] (outside): CHEBI:29103; formula K, charge 1; SMILES [K+]
- ATP [ATP(4−)]: CHEBI:30616; formula C10H12N5O13P3, charge -4; SMILES Nc1ncnc2c1ncn2[C@@H]1O[C@H](COP(=O)([O-])OP(=O)([O-])OP(=O)([O-])[O-])[C@@H](O)[C@H]1O
- H2O [water]: CHEBI:15377; formula H2O, charge 0; SMILES O
- H(+) [hydron] (inside): CHEBI:15378; formula H, charge 1; SMILES [H+]
Right side:
- K(+) [potassium(1+)] (inside): CHEBI:29103; formula K, charge 1; SMILES [K+]
- ADP [ADP(3−)]: CHEBI:456216; formula C10H12N5O10P2, charge -3; SMILES Nc1ncnc2c1ncn2[C@@H]1O[C@H](COP(=O)([O-])OP(=O)([O-])[O-])[C@@H](O)[C@H]1O
- phosphate [hydrogenphosphate]: CHEBI:43474; formula HO4P, charge -2; SMILES O=P([O-])([O-])O
- 2 x H(+) [hydron] (outside): CHEBI:15378; formula H, charge 1; SMILES [H+]
Reaction SMILES (left to right): [K+].NC1=NC=NC2=C1N=CN2[C@@H]1O[C@H](COP(=O)([O-])OP(=O)([O-])OP(=O)([O-])[O-])[C@@H](O)[C@H]1O.[H]O[H].[H+]>>[K+].NC1=NC=NC2=C1N=CN2[C@@H]1O[C@H](COP(=O)([O-])OP(=O)([O-])[O-])[C@@H](O)[C@H]1O.O=P([O-])([O-])O.[H+].[H+]
Status: approved, transport across a membrane, chemically balanced.

Enzymes curated in Swiss-Prot (13 proteins, 9 organisms):
- Homo sapiens (Human): ATP4A (P20648; physiological direction left-to-right; by similarity); ATP12A (P54707; physiological direction left-to-right; experimental; PMID:11341842, PMID:7485470, PMID:8853415)
- Mus musculus (Mouse): Atp4a (Q64436; physiological direction left-to-right; experimental; PMID:7762614); Atp12a (Q9Z1W8; physiological direction left-to-right; by similarity)
- Oryctolagus cuniculus (Rabbit): ATP4A (P27112; physiological direction left-to-right; experimental; PMID:24188822, PMID:10722662); ATP12A (Q9TV52; physiological direction left-to-right; by similarity)
- Rattus norvegicus (Rat): Atp4a (P09626; physiological direction left-to-right; experimental; PMID:20921224, PMID:22448261, PMID:22673903); Atp12a (P54708; physiological direction left-to-right; experimental; PMID:10644526, PMID:7560093)
- Canis lupus familiaris (Dog) (Canis familiaris): ATP4A (P50996; physiological direction left-to-right; by similarity)
- Cavia porcellus (Guinea pig): ATP12A (Q64392)
- Rhinella marina (Cane toad) (Bufo marinus): ATP12A (Q92036)
- Sus scrofa (Pig): ATP4A (P19156; physiological direction left-to-right; curator inference; PMID:19387495, PMID:29618813, PMID:30143663, PMID:31436534)
- Xenopus laevis (African clawed frog): atp4a (Q92126)

Literature: PMID:2552824, PMID:2158765

Enzyme classification: EC 7.2.2.19, H(+)/K(+)-exchanging ATPase
Gene Ontology function: GO:0008900 P-type potassium:proton transporter activity
Cross-references: Reactome R-HSA-937311.3; Reactome R-HSA-9727198.2; MetaCyc 3.6.3.10-RXN
Rhea entry RHEA:22044.
